CSPG5: pathway-derived functional interactions
Reactome functional interaction network. Organism: Homo sapiens.

CSPG5 is acted on by [catalysis] B3GALT6, B3GAT1, B3GAT2, B3GAT3, B4GALT7, CHPF, CHPF2, CHST11, CHST12, CHST13, CHST14, CHST15, CHST3, CHST7, CHST9, CHSY1, CHSY3, CSGALNACT1, CSGALNACT2, DSE, DSEL, UST, XYLT1, XYLT2.
CSPG5 is functionally linked, without direction, to [shared input] BCAN, BGN, CSPG4, DCN, NCAN, VCAN.